Pathway: tricarboxylic acid cycle
Organism: Staphylococcus aureus (strain MRSA252)

Class: Carbohydrate metabolism

Sub-pathway: (S)-malate from fumarate
Step 1 of 1: Fumarate hydratase class II, gene fumC (SAR1942), UniProt Q6GFK5, EC 4.2.1.2
  (S)-malate = fumarate + H2O [RHEA:12460]
  Location: Cytoplasm
  Function: Involved in the TCA cycle. Catalyzes the stereospecific interconversion of fumarate to L-malate.
  Evidence for the pathway: by sequence model

Sub-pathway: oxaloacetate from (S)-malate (quinone route)
Step 1 of 1: Probable malate:quinone oxidoreductase 1, gene mqo1 (SAR2454), UniProt Q6GE66, EC 1.1.5.4
  (S)-malate + a quinone = a quinol + oxaloacetate [RHEA:46012]
  Cofactors: FAD
  Evidence for the pathway: by sequence model
Step 1 of 1: Probable malate:quinone oxidoreductase 2, gene mqo2 (SAR2685), UniProt Q6GDJ6, EC 1.1.5.4
  (S)-malate + a quinone = a quinol + oxaloacetate [RHEA:46012]
  Cofactors: FAD
  Evidence for the pathway: by sequence model

Sub-pathway: isocitrate from oxaloacetate
Step 2 of 2: Aconitate hydratase A, gene acnA (SAR1362), UniProt Q6GH55, EC 4.2.1.3, 4.2.1.99
  citrate = D-threo-isocitrate [RHEA:10336]
  (2S,3R)-3-hydroxybutane-1,2,3-tricarboxylate = 2-methyl-cis-aconitate + H2O [RHEA:17941]
  Cofactors: [4Fe-4S] cluster
  Function: Involved in the catabolism of short chain fatty acids (SCFA) via the tricarboxylic acid (TCA)(acetyl degradation route) and probably the 2-methylcitrate cycle I (propionate degradation route). Catalyzes the reversible isomerization of citrate to isocitrate via cis-aconitate. Could catalyze the hydration of 2-methyl-cis-aconitate to yield (2R,3S)-2-methylisocitrate. The apo form of AcnA functions as a RNA-binding regulatory protein.
  Evidence for the pathway: by similarity

Sub-pathway: succinate from succinyl-CoA (ligase route)
Step 1 of 1: Succinate--CoA ligase [ADP-forming] subunit beta, gene sucC (SAR1221), UniProt Q6GHJ0, EC 6.2.1.5
  succinyl-CoA + ADP + phosphate => succinate + ATP + CoA [RHEA:17661]
  succinyl-CoA + GDP + phosphate => GTP + succinate + CoA [RHEA:22120]
  Cofactors: Mg(2+)
  Evidence for the pathway: by sequence model
Step 1 of 1: Succinate--CoA ligase [ADP-forming] subunit alpha, gene sucD (SAR1222), UniProt Q6GHI9, EC 6.2.1.5
  succinyl-CoA + ADP + phosphate => succinate + ATP + CoA [RHEA:17661]
  succinyl-CoA + GDP + phosphate => GTP + succinate + CoA [RHEA:22120]
  Evidence for the pathway: by sequence model
